Pathway figure: Proposed mechanisms leading to VEGF signaling pathway inhibitor-induced hypertension
Paper: Management of Antiangiogenic Therapy-Induced Hypertension. Nilka de Jesus-Gonzalez, et al. Hypertension. ;60(3):607-615. PMC3421063, Figure 2
Text mining of the figure suggests these Homo sapiens genes: VEGFB, PIK3CB, PIK3R6, VEGFA, PIK3CD, PIK3CA, PIK3R5, NOS3, PGF, PIK3R4, VEGFD, AKT3, PIK3R3, VEGFC, AKT1, AKT2, PIK3CG, SGCB

Caption: Proposed mechanisms leading to VEGF signaling pathway inhibitor-induced hypertension. a) Activation of VEGFR-2 by VEGF-A leads to subsequent activation of multiple pathways including phosphatidylinositol-3-kinase (PI3K)-AKT. PI3K-AKT phosphorylates and activates endothelial nitric oxide synthase (eNOS), increasing NO production. NO migrates to adjacent vascular smooth muscle cells, binds soluble guanylate cyclase (sGC) leading to cGMP generation and subsequent vasodilation mediated by cGMP-dependent kinases. When VEGF signaling pathway is inhibited, NO pathway is suppressed and ET-1 pathway is stimulated, promoting vasoconstriction and subsequent hypertension. The source of ET-1 is unknown. b) VEGF maintains capillary network integrity. When VEGF signaling pathway is inhibited, rarefaction, or reduction of the density of capillary beds, may occur.
